hsa-miR-4454
Homo sapiens, miRTarBase

Content: experimentally tested microRNA to target interactions; genes are those of the organism named

Repressed targets with strong evidence (2):
- RAB27A (RAB27A, member RAS oncogene family): Luciferase reporter assay (site GGAGGCCGACGCGGGCGGAUCAC); PMID 34777698
- VPS4A (vacuolar protein sorting 4 homolog A): Luciferase reporter assay (site GGAGGCCGACGCGGGCGGAUCAC); PMID 34777698

Weak evidence from HITS-CLIP, PMID 19536157 (1):
- CRCP (CGRP receptor component)

Weak evidence from HITS-CLIP, PMID 22927820 (5):
CXorf38, TMEM186, MTMR9, ENTPD4, NT5C2

Weak evidence from HITS-CLIP, PMID 23824327 (45):
ABL2, ATCAY, ATM, CCR4, CENPBD1P, CWC25, GATAD1, GDPD1, GK5, GNE, HCAR1, HES2, HRH4, ITPRIPL2, KCNN1, LAIR1, LRPAP1, MAPK14, MCTS1, MEAF6, MFAP2, MYADM, NFKBID, PIK3C2A, RAD51,
RBM8A, RPL24, RRAD, RUNDC1, SCIMP, SH3D19, SLC1A5, SLC35E3, SLC35F5, SLC4A1, SMURF2, SS18L1, TIPE1, TM4SF5, TMOD3, TRIM65, TTPAL, UGT8, WFDC6, ZNF699

Weak evidence from HITS-CLIP, PMID 27418678 (2):
- ACOT9 (acyl-CoA thioesterase 9)
- ZNF257 (zinc finger protein 257)

Weak evidence from HITS-CLIP, PMID 28735896 (1):
LIF

Weak evidence from PAR-CLIP, PMID 22012620 (2):
- MON1B (MON1 vesicular trafficking associated B)
- CASP16P (caspase 16, pseudogene)

Weak evidence from PAR-CLIP, PMID 23592263 (1):
TRAM2

Weak evidence from PAR-CLIP, PMID 26701625 (1):
- ARL17B (ARF like GTPase 17B)
